L-methionine biosynthesis via de novo pathway in Haemophilus influenzae (strain 86-028NP)

Class: Amino-acid biosynthesis

Sub-pathway: O-acetyl-L-homoserine from L-homoserine
Step 1 of 1: Homoserine O-acetyltransferase, gene metXA (NTHI1901), UniProt Q4QJY8, EC 2.3.1.31
  L-homoserine + acetyl-CoA = O-acetyl-L-homoserine + CoA [RHEA:13701]
  Location: Cytoplasm
  Function: Transfers an acetyl group from acetyl-CoA to L-homoserine, forming acetyl-L-homoserine.
  Evidence for the pathway: by sequence model
